Reaction: DNA + ddCTP <-> Diphosphate + DNA (SABIO-RK)

Homo sapiens: DNA-directed DNA polymerase (EC 2.7.7.7). Source: Structural determinants in human DNA polymerase gamma account for mitochondrial toxicity from nucleoside analogs (PMID 12742017).
  - ddCTP + DNA => DNA + Diphosphate; recombinant; pH 7.5, 37 °C; concentration(unknown compound) 0.00014 mg/ml, concentration(ddCTP) 1e-09 to 0.003 M, Km(ddCTP) 1.3e-07 M, kcat 0.035 s^-1
  - DNA + ddCTP => DNA + Diphosphate
  - ddCTP + DNA => DNA + Diphosphate
Human immunodeficiency virus: RNA-directed DNA polymerase (EC 2.7.7.49). Source: Nucleotide specificity of HIV-1 reverse transcriptases with amino acid substitutions affecting Ala-114 (PMID 15548134).
  - DNA + ddCTP => DNA + Diphosphate; rate law Michaelis-Menten; recombinant; pH 7, 37 °C; kcat/Km(ddCTP) 2.3e+04 M^-1 s^-1, concentration(unknown compound) 1.5e-09 to 8e-09 M, concentration(DNA) 3e-08 M, kcat 0.02217 ± 0.001833 s^-1, Km(ddCTP) 9.6e-07 ± 1.71e-07 M, concentration(ddCTP) 1e-06 to 0.004 M
  - ddCTP + DNA => DNA + Diphosphate